Organism: Pseudomonas aeruginosa PAO1
Source: Abasy Atlas
Method: natural decomposition of the regulatory network into locally independent modules

Genes:
- trpA: tryptophan synthase subunit alpha
- trpB: tryptophan synthase subunit beta
- trpI: transcriptional regulator TrpI

Regulatory module: Module M36: tryptophan biosynthetic process
Enriched processes: tryptophan biosynthetic process (GO:0000162, q = 7.7e-06)
